NAD(+) biosynthesis in Pseudomonas aeruginosa (strain LESB58)

Class: Cofactor biosynthesis

Sub-pathway: deamido-NAD(+) from nicotinate D-ribonucleotide
Step 1 of 1: Probable nicotinate-nucleotide adenylyltransferase, gene nadD (PLES_09701), UniProt B7V8A6, EC 2.7.7.18
  nicotinate beta-D-ribonucleotide + ATP + H(+) = deamido-NAD(+) + diphosphate [RHEA:22860]
  Evidence for the pathway: by sequence model

Sub-pathway: NAD(+) from deamido-NAD(+) (ammonia route)
Step 1 of 1: NH(3)-dependent NAD(+) synthetase, gene nadE (PLES_53061), UniProt B7V1Y3, EC 6.3.1.5
  deamido-NAD(+) + NH4(+) + ATP = AMP + diphosphate + NAD(+) + H(+) [RHEA:21188]
  Evidence for the pathway: by sequence model
